KCNK9 (Homo sapiens): relations recorded in HumanCyc
Pathway Commons derived these pairs by rule from the database's reactions. Any PMIDs belong to those reactions, and may not test the pair.

KCNK9 catalyses a step that follows the step catalysed by SLC24A1.
KCNK9 catalyses a step that precedes the step catalysed by SLC24A1.
KCNK9 controls transport of the chemical potassium(1+) [PMID 9023774, 9230439, 9452476, 9831708, 10025409, 10219239 and 51 more].